References for The Chloride Carrier/Channel (ClC) Family (TC 2.A.49)

Abeyrathne, P.D., M. Chami, and H. Stahlberg. (2016). Biochemical and biophysical approaches to study the structure and function of the chloride channel (ClC) family of proteins. Biochimie. [Epub: Ahead of Print]
Accardi A. and Picollo A. (2010). CLC channels and transporters: proteins with borderline personalities. Biochim Biophys Acta. 1798(8):1457-64.
Accardi, A. and C. Miller. (2004). Secondary active transport mediated by a prokaryotic homologue of ClC Cl- channels. Nature 427: 803-807.
Adachi S., S. Uchida, H. Ito, M. Hata, M. Hiroe, F. Marumo, S. Sasaki. (1994). Two isoforms of a chloride channel predominantly expressed in thick ascending limb of Henle's loop and collecting ducts of rat kidney. J Biol Chem. 269:17677-17683.
Ahluwalia, J. (2008). Tamoxifen does not inhibit the swell activated chloride channel in human neutrophils during the respiratory burst. Biochem. Biophys. Res. Commun. 375: 596-601.
Ashida A., Yamamoto D., Nakakura H., Shirasu A., Matsumura H., Sekine T., Igarashi T. and Tamai H. (2014). Molecular effect of a novel missense mutation, L266V, on function of ClC-5 protein in a Japanese patient with Dent's disease. Clin Nephrol. 82(1):58-61.
Baker, J.L., N. Sudarsan, Z. Weinberg, A. Roth, R.B. Stockbridge, and R.R. Breaker. (2012). Widespread genetic switches and toxicity resistance proteins for fluoride. Science 335: 233-235.
Barone, S., M. Brooks, K. Zahedi, L.S. Holliday, J. Bissler, J.J. Yu, and M. Soleimani. (2022). Identification of an Electrogenic 2Cl/H Exchanger, ClC5, as a Chloride-Secreting Transporter Candidate in Kidney Cyst Epithelium in Tuberous Sclerosis. Am J Pathol. [Epub: Ahead of Print]
Basilio, D., K. Noack, A. Picollo, and A. Accardi. (2014). Conformational changes required for H+/Cl- exchange mediated by a CLC transporter. Nat Struct Mol Biol 21: 456-463.
Bennetts, B., G.Y. Rychkov, H.-L. Ng, C.J. Morton, D. Stapleton, M.W. Parker, and B.A. Cromer. (2005). Cytoplasmic ATP-sensing domains regulate gating of skeletal muscle ClC-1 chloride channels. J. Biol. Chem. 280: 32452-32458.
Bergsdorf, E.Y., A.A. Zdebik, and T.J. Jentsch. (2009). Residues important for nitrate/proton coupling in plant and mammalian CLC transporters. J. Biol. Chem. 284: 11184-11193.
Brammer, A.E., R.B. Stockbridge, and C. Miller. (2014). F-/Cl- selectivity in CLCF-type F-/H+ antiporters. J Gen Physiol 144: 129-136.
Branicky, R., H. Miyazaki, K. Strange, and W.R. Schafer. (2014). The voltage-gated anion channels encoded by clh-3 regulate egg laying in C. elegans by modulating motor neuron excitability. J. Neurosci. 34: 764-775.
Cañero, D.C. and M.I. Roncero. (2008). Influence of the chloride channel of Fusarium oxysporum on extracellular laccase activity and virulence on tomato plants. Microbiology. 154: 1474-1481.
Chen, G. and P. Hong. (2024). A New Case Report of a CLCNKB Complex Heterozygous Mutation in Adult-Onset Type III Bartter Syndrome. Clin Lab 70:.
Chen, X., Z. Wang, W. Fu, Z. Wei, J. Gu, C. Wang, Z. Zhang, X. Yu, and W. Hu. (2024). Metabolomics study of osteopetrosis caused by mutation reveals novel pathway and potential biomarkers. Front Endocrinol (Lausanne) 15: 1418932.
De Angeli, A., Monachello, D., Ephritikhine, G., Frachisse, J.M., Thomine, S., Gambale, F., and Barbier-Brygoo, H. (2006). The nitrate/proton antiporter AtCLCa mediates nitrate accumulation in plant vacuoles. Nature 442: 939-942.
De Jesús-Pérez, J.J., A. Castro-Chong, R.C. Shieh, C.Y. Hernández-Carballo, J.A. De Santiago-Castillo, and J. Arreola. (2016). Gating the glutamate gate of CLC-2 chloride channel by pore occupancy. J Gen Physiol 147: 25-37.
Denton, J., K. Nehrke, E. Rutledge, R. Morrison, and K. Strange. (2004). Alternative splicing of N- and C-termini of a C. elegans ClC channel alters gating and sensitivity to external Cl- and H+. J. Physiol. 555: 97-114.
Denton, J., K. Nehrke, X. Yin, R. Morrison, and K. Strange. (2005). GCK-3, a newly identified Ste20 kinase, binds to and regulates the activity of a cell cycle-dependent ClC anion channel. J Gen Physiol 125: 113-125.
Docampo R., Moreno SN. and Plattner H. (2014). Intracellular calcium channels in protozoa. Eur J Pharmacol. 739:4-18.
Downland, L.K., V.A. Luyck, A.H. Enck, B. Leclercq, and A.S.L. Yu. (2000). Molecular cloning and characterization of an intracellular chloride channel in the proximal tubule cell line, LLC-PK1. J. Biol. Chem. 275: 37765-37773.
Dutzler, R., E. Campbell, and R. MacKinnon. (2003). Gating the selectivity filter in ClC chloride channels. Science 300: 108-112.
Dutzler, R., E.B. Campbell, M. Cadene, B.T. Chait, and R. MacKinnon. (2002). X-ray structure of a ClC chloride channel at 3.0 Å reveals the molecular basis of anion selectivity. Nature 415: 287-294.
Estévez, R., T. Boettger, V. Stein, R. Birkenhäger, E. Otto, F. Hildebrandt, and T.J. Jentsch. (2001). Barttin is a Cl- channel β-subunit crucial for renal Cl- reabsorption and inner ear K+ secretion. Nature 414: 558-561.
Fahlke, C., T.H. Rhodes, R.R. Desai, and A.L. George, Jr. (1998). Pore stoichiometry of a voltage-gated chloride channel. Nature 394: 687-690.
Feng, L., E.B. Campbell, Y. Hsiung, and R. MacKinnon. (2010). Structure of a eukaryotic CLC transporter defines an intermediate state in the transport cycle. Science 330: 635-641.
Festa, M., M.A. Coppola, E. Angeli, A. Tettey-Matey, A. Giusto, I. Mazza, E. Gatta, R. Barbieri, A. Picollo, P. Gavazzo, M. Pusch, C. Picco, and F. Sbrana. (2024). TMEM9B Regulates Endosomal ClC-3 and ClC-4 Transporters. Life (Basel) 14:.
Fisher, A.B. (2009). Redox signaling across cell membranes. Antioxid Redox Signal 11: 1349-1356.
Fisher, W.E., I.V. Bakel, S.E. Lloyd, S.H.S. Pearce, R.V. Thakker, and I.W. Craig. (1995). Cloning and characterization of CLCN5, the human kidney chloride channel gene implicated in Dent disease (an X-linked hereditary nephrolithiasis). Genomics 29: 598-606.
Foskett, J.K. (1998). ClC and CFTR chloride channel gating. Annu. Rev. Physiol. 60: 689-717.
Friedrich, T., T. Breiderhoff, and T.J. Jentsch. (1999). Mutational analysis demonstrates that ClC-4 and ClC-5 directly mediate plasma membrane currents. J. Biol. Chem. 274: 896-902.
Geelen, D., C. Lurin, D. Bouchez, J. Frachisse, F. Lelièvre, B. Courtial, H. Barbier-Brygoo, and C. Maurel. (2000). Disruption of putative anion channel gene AtCLC-a in Arabidopsis suggests a role in the regulation of nitrate content. Plant J. 21: 259-267.
Gradogna, A. and M. Pusch. (2010). Molecular Pharmacology of Kidney and Inner Ear CLC-K Chloride Channels. Front Pharmacol 1: 130.
Graves, A.R., P.K. Curran, C.L. Smith, and J.A. Mindell. (2008). The Cl-/H+ antiporter ClC-7 is the primary chloride permeation pathway in lysosomes. Nature 453: 788-792.
Guan, Y.Y., G.L. Wang, and J.G. Zhou. (2006). The ClC-3 Cl- channel in cell volume regulation, proliferation and apoptosis in vascular smooth muscle cells. Trends Pharmacol Sci 27: 290-296.
Han W., Cheng RC., Maduke MC. and Tajkhorshid E. (2014). Water access points and hydration pathways in CLC H+/Cl- transporters. Proc Natl Acad Sci U S A. 111(5):1819-24.
Hawkins, B.J., M. Madesh, C.J. Kirkpatrick, and A.B. Fisher. (2007). Superoxide flux in endothelial cells via the chloride channel-3 mediates intracellular signaling. Mol. Biol. Cell 18: 2002-2012.
He, H., X. Cao, F. He, W. Zhang, X. Wang, P. Peng, C. Xie, F. Yin, D. Li, J. Li, M. Wang, M. Klüssendorf, T.J. Jentsch, T. Stauber, and J. Peng. (2024). Mutations in CLCN6 as a Novel Genetic Cause of Neuron.al Ceroid Lipofuscinosis in a Murine Model. Ann Neurol 96: 608-624.
He, J., M. Wang, S. Li, L. Chen, K. Zhang, and J. She. (2022). Cryo-EM structure of the plant nitrate transporter AtCLCa reveals characteristics of the anion binding site and the ATP binding pocket. J. Biol. Chem. 102833. [Epub: Ahead of Print]
He, L., J. Denton, K. Nehrke, and K. Strange. (2006). Carboxy terminus splice variation alters ClC channel gating and extracellular cysteine reactivity. Biophys. J. 90: 3570-3581.
Herdean, A., E. Teardo, A.K. Nilsson, B.E. Pfeil, O.N. Johansson, R. Ünnep, G. Nagy, O. Zsiros, S. Dana, K. Solymosi, G. Garab, I. Szabó, C. Spetea, and B. Lundin. (2016). A voltage-dependent chloride channel fine-tunes photosynthesis in plants. Nat Commun 7: 11654.
Hisamoto, N., T. Moriguchi, S. Urushiyama, S. Mitani, H. Shibuya, and K. Matsumoto. (2008). Caenorhabditis elegans WNK-STE20 pathway regulates tube formation by modulating ClC channel activity. EMBO Rep 9: 70-75.
Hohberger, B. and R. Enz. (2009). Cereblon is expressed in the retina and binds to voltage-gated chloride channels. FEBS Lett. 583: 633-637.
Huang, M.-E., J.-C. Chuat, and F. Galibert. (1994). A voltage-gated chloride channel in the yeast Saccharomyces cerevisiae. J. Mol. Biol. 242: 595-598.
Iyer, R., T.M. Iverson, A. Accardi, and C. Miller. (2002). A biological role for prokaryotic ClC chloride channels. Nature 419: 715-718.
Jayaram, H., J.L. Robertson, F. Wu, C. Williams, and C. Miller. (2011). Structure of a slow CLC Cl⁻/H+ antiporter from a cyanobacterium. Biochemistry 50: 788-794.
Jentsch, T.J. (2008). CLC chloride channels and transporters: from genes to protein structure, pathology and physiology. Crit. Rev. Biochem. Mol. Biol. 43: 3-36.
Jentsch, T.J. and M. Pusch. (2018). CLC Chloride Channels and Transporters: Structure, Function, Physiology, and Disease. Physiol. Rev. 98: 1493-1590.
Jiang, X., H. Lin, Q. Zhu, H. Chen, Y. Huang, X.F. Huang, and D. Wang. (2025). Clinical features and genetic analysis of nine Chinese children with Dent disease and identification of three novel and variants. Ren Fail 47: 2476222.
Jin, Y., D.R. Ibrahim, S.T. Magness, and A.T. Blikslager. (2018). Knockout of ClC-2 reveals critical functions of adherens junctions in colonic homeostasis and tumorigenicity. Am. J. Physiol. Gastrointest Liver Physiol. [Epub: Ahead of Print]
Kasinathan, R.S., M. Föller, C. Lang, S. Koka, F. Lang, and S.M. Huber. (2007). Oxidation induces ClC-3-dependent anion channels in human leukaemia cells. FEBS Lett. 581: 5407-5412.
Kawasaki, M., S. Uchida, T. Monkawa, A. Miyawaki, K. Mikoshiba, F. Marumo, and S. Sasaki. (1994). Cloning and expression of protein kinase C-regulated chloride channel abundantly expressed in rat brain neuronal cells. Neuron 12: 597-604.
Kieseritzky, G. and E.W. Knapp. (2011). Charge transport in the ClC-type chloride-proton anti-porter from Escherichia coli. J. Biol. Chem. 286: 2976-2986.
Kimera, L., S. Nadimpalli, S. Kurup, F.S. Cole, R. Huang, K. Sisco, H.R. Ranaivo, M. Shinawi, P. Dickson, A. Mian, M. Reynolds, and Undiagnosed Diseases Network. (2023). Case report: ocular manifestations of a gain-of-function mutation in , a newly diagnosed disease. Ophthalmic Genet 1-4. [Epub: Ahead of Print]
Klemens, C.A., E.G. Chulkov, J. Wu, M.A. Hye Khan, V. Levchenko, M.J. Flister, J.D. Imig, A.J. Kriegel, O. Palygin, and A. Staruschenko. (2021). Loss of Chloride Channel 6 (CLC-6) Affects Vascular Smooth Muscle Contractility and Arterial Stiffness via Alterations to Golgi Calcium Stores. Hypertension 77: 582-593.
Kumar, A., N. Sandhu, P. Kumar, G. Pruthi, J. Singh, S. Kaur, and P. Chhuneja. (2022). Genome-wide identification and in silico analysis of NPF, NRT2, CLC and SLAC1/SLAH nitrate transporters in hexaploid wheat (Triticum aestivum). Sci Rep 12: 11227.
Kwon, H.C., R.H. Fairclough, and T.Y. Chen. (2022). Biophysical and Pharmacological Insights to CLC Chloride Channels. Handb Exp Pharmacol. [Epub: Ahead of Print]
Last, N.B. and C. Miller. (2015). Functional Monomerization of a ClC-Type Fluoride Transporter. J. Mol. Biol. 427: 3607-3612.
Lee, S., H.B. Mayes, J.M. Swanson, and G.A. Voth. (2016). The Origin of Coupled Chloride and Proton Transport in a Cl-/H+ Antiporter. J. Am. Chem. Soc. [Epub: Ahead of Print]
Leisle, L., C.F. Ludwig, F.A. Wagner, T.J. Jentsch, and T. Stauber. (2011). ClC-7 is a slowly voltage-gated 2Cl-/1H+-exchanger and requires Ostm1 for transport activity. EMBO. J. 30: 2140-2152.
Liao, Q., S.F. Jian, H.X. Song, C.Y. Guan, J.E. Lepo, A.M. Ismail, and Z.H. Zhang. (2019). Balance between nitrogen use efficiency and cadmium tolerance in Brassica napus and Arabidopsis thaliana. Plant Sci 284: 57-66.
Lim, H.H., T. Shane, and C. Miller. (2012). Intracellular proton access in a cl(-)/h(+) antiporter. PLoS Biol 10: e1001441.
Ludwig, C.F., F. Ullrich, L. Leisle, T. Stauber, and T.J. Jentsch. (2013). Common gating of both CLC transporter subunits underlies voltage-dependent activation of the 2Cl-/1H+ exchanger ClC-7/Ostm1. J. Biol. Chem. 288: 28611-28619.
Lueck, J.D., C. Lungu, A. Mankodi, R.J. Osborne, S.L. Welle, R.T. Dirksen, and C.A. Thornton. (2007). Chloride channelopathy in myotonic dystrophy resulting from loss of posttranscriptional regulation for CLCN1. Am. J. Physiol. Cell Physiol. 292: C1291-1297.
Luo, Y., X. Liu, X. Li, W. Zhong, J. Lin, and Q. Chen. (2022). Identification and validation of a signature involving voltage-gated chloride ion channel genes for prediction of prostate cancer recurrence. Front Endocrinol (Lausanne) 13: 1001634.
Lurin, C., J. Güclü, C. Cheniclet, J. Carde, H. Barbier-Brygoo, and C. Maurel. (2000). CLC-Nt1, a putative chloride channel protein of tobacco, co-localizes with mitochondrial membrane markers. Biochem. J. 348: 291-295.
Ma, Y., Y. Xu, Y. Zhang, and X. Duan. (2023). Molecular Mechanisms of Craniofacial and Dental Abnormalities in Osteopetrosis. Int J Mol Sci 24:.
Maduke, M., C. Miller, and J.A. Mindell. (2000). A decade of CLC chloride channels: structure, mechanism, and many unsettled questions. Annu. Rev. Biophys. Biomol. Struct. 29: 411-438.
Mandal, S.K., , R. Adhikari, , A. Sharma, , M. Chandravanshi, , P. Gogoi, , and S.P. Kanaujia,. (2019). Designating ligand specificities to metal uptake ABC transporters in Thermus thermophilus HB8. Metallomics 11: 597-612.
Matsuda, J.J., M.S. Filali, M.M. Collins, K.A. Volk, and F.S. Lamb. (2010). The ClC-3 Cl-/H+ antiporter becomes uncoupled at low extracellular pH. J. Biol. Chem. 285: 2569-2579.
Matulef, K. and M. Maduke. (2007). The CLC 'chloride channel' family: revelations from prokaryotes. Mol. Membr. Biol. 24: 342-350.
Meadows, N.A., S.M. Sharma, G.J. Faulkner, M.C. Ostrowski, D.A. Hume, and A.I. Cassady. (2007). The expression of Clcn7 and Ostm1 in osteoclasts is coregulated by microphthalmia transcription factor. J. Biol. Chem. 282: 1891-1904.
Mersch, K., T.N. Ozturk, K. Park, H.H. Lim, and J.L. Robertson. (2021). Altering CLC stoichiometry by reducing non-polar side-chains at the dimerization interface. J. Mol. Biol. 433: 166886.
Meyer, S. and R. Dutzler. (2006). Crystal structure of the cytoplasmic domain of the chloride channel ClC-0. Structure 14: 299-307.
Miller, C. (2006). ClC chloride channels viewed through a transporter lens. Nature 440: 484-489.
Miloshevsky, G.V., A. Hassanein, and P.C. Jordan. (2010). Antiport mechanism for Cl-/H+ in ClC-ec1 from normal-mode analysis. Biophys. J. 98: 999-1008.
Mindell, J.A. (2012). Lysosomal acidification mechanisms (*). Annu. Rev. Physiol. 74: 69-86.
Mindell, J.A., M. Maduke, C. Miller, and N. Grigorieff. (2001). Projection structure of a ClC-type chloride channel at 6.5 Å resolution. Nature 409: 219-223.
Neagoe, I., T. Stauber, P. Fidzinski, E.Y. Bergsdorf, and T.J. Jentsch. (2010). The late endosomal ClC-6 mediates proton/chloride countertransport in heterologous plasma membrane expression. J. Biol. Chem. 285: 21689-21697.
Nedelyaeva, O.I., A.V. Shuvalov, I.V. Karpichev, D.V. Beliaev, N.A. Myasoedov, L.A. Khalilova, D.E. Khramov, L.G. Popova, and Y.V. Balnokin. (2019). Molecular cloning and characterisation of SaCLCa1, a novel protein of the chloride channel (CLC) family from the halophyte Suaeda altissima (L.) Pall. J Plant Physiol. 240: 152995.
Nehrke, K., T. Begenisich, J. Pilato, and J.E. Melvin. (2000). Into ion channel and transporter function. Caenorhabditis elegans ClC-type chloride channels: novel variants and functional expression. Am. J. Physiol. Cell Physiol. 279: C2052-2066.
Nguitragool, W., and C. Miller. (2007). Inaugural Article: CLC Cl/H+ transporters constrained by covalent cross-linking. Proc. Natl. Acad. Sci. U.S.A. 104: 20659-20665.
Niemeyer, M.I., L.P. Cid, Y.R. Yusef, R. Briones, and F.V. Sepúlveda. (2009). Voltage-dependent and -independent titration of specific residues accounts for complex gating of a ClC chloride channel by extracellular protons. J. Physiol. 587: 1387-1400.
Novarino G., Weinert S., Rickheit G. and Jentsch TJ. (2010). Endosomal chloride-proton exchange rather than chloride conductance is crucial for renal endocytosis. Science. 328(5984):1398-401.
Orhan, G., C. Fahlke, and A.K. Alekov. (2011). Anion- and proton-dependent gating of ClC-4 anion/proton transporter under uncoupling conditions. Biophys. J. 100: 1233-1241.
Orsini, C., R. Petillo, P. D''Ambrosio, M. Ergoli, E. Picillo, M. Scutifero, L. Passamano, A. De Luca, and L. Politano. (2020). Molecular Characterization in 19 South-Italian Patients With Dominant and Recessive Type of Myotonia Congenita. Front Neurol 11: 63.
Phillips, S., A.E. Brammer, L. Rodriguez, H.H. Lim, A. Stary-Weinzinger, and K. Matulef. (2012). Surprises from an unusual CLC homolog. Biophys. J. 103: L44-46.
Picollo, A. and M. Pusch. (2005). Chloride/proton antiporter activity of mammalian CLC proteins ClC-4 and ClC-5. Nature 436: 420-423.
Picollo, A., M. Malvezzi, and A. Accardi. (2010). Proton block of the CLC-5 Cl-/H+ exchanger. J Gen Physiol 135: 653-659.
Piwon, N., W. Günther, M. Schwake, M.R. Bösl, and T.J. Jentsch. (2000). ClC-5 Cl--channel disruption impairs endocytosis in a mouse model for Dent’s disease. Nature 408: 369-372.
Polovitskaya, M.M., C. Barbini, D. Martinelli, F.L. Harms, F.S. Cole, P. Calligari, G. Bocchinfuso, L. Stella, A. Ciolfi, M. Niceta, T. Rizza, M. Shinawi, K. Sisco, J. Johannsen, J. Denecke, R. Carrozzo, D.J. Wegner, K. Kutsche, M. Tartaglia, and T.J. Jentsch. (2020). A Recurrent Gain-of-Function Mutation in CLCN6, Encoding the ClC-6 Cl/H-Exchanger, Causes Early-Onset Neurodegeneration. Am J Hum Genet 107: 1062-1077.
Polovitskaya, M.M., T. Rana, K. Ullrich, S. Murko, T. Bierhals, G. Vogt, T. Stauber, C. Kubisch, R. Santer, and T.J. Jentsch. (2024). Gain-of-function variants in CLCN7 cause hypopigmentation and lysosomal storage disease. J. Biol. Chem. 300: 107437.
Poroca, D.R., R.M. Pelis, and V.M. Chappe. (2017). ClC Channels and Transporters: Structure, Physiological Functions, and Implications in Human Chloride Channelopathies. Front Pharmacol 8: 151.
Purdy, M.D. and M.C. Wiener. (2000). Expression, purification, and initial structural characterization of YadQ, a bacterial homolog of mammalian ClC chloride channel proteins. FEBS Lett. 466: 26-28.
Ratté, S. and S.A. Prescott. (2011). ClC-2 channels regulate neuronal excitability, not intracellular chloride levels. J. Neurosci. 31: 15838-15843.
Remillard, C.V. and J.X. Yuan. (2005). ClC-3: more than just a volume-sensitive Cl- channel. Br J Pharmacol 145: 1-2.
Reynolds, C.J., C.M. Gillen, R. Burke, Y. Tsering, E. Loucks, S. Judd-Mole, J.A.T. Dow, and M.F. Romero. (2024). Drosophila ClC-c is a Homolog of Human CLC-5 and a New Model for Dent Disease Type 1. Kidney360. [Epub: Ahead of Print]
Rickheit, G., L. Wartosch, S. Schaffer, S.M. Stobrawa, G. Novarino, S. Weinert, and T.J. Jentsch. (2010). Role of ClC-5 in renal endocytosis is unique among ClC exchangers and does not require PY-motif-dependent ubiquitylation. J. Biol. Chem. 285: 17595-17603.
Rinke, I., J. Artmann, and V. Stein. (2010). ClC-2 voltage-gated channels constitute part of the background conductance and assist chloride extrusion. J. Neurosci. 30: 4776-4786.
Robertson JL., Kolmakova-Partensky L. and Miller C. (2010). Design, function and structure of a monomeric ClC transporter. Nature. 468(7325):844-7.
Rössler, U., A.F. Hennig, N. Stelzer, S. Bose, J. Kopp, K. Søe, L. Cyganek, G. Zifarelli, S. Ali, M. von der Hagen, E.T. Strässler, G. Hahn, M. Pusch, T. Stauber, Z. Izsvák, M. Gossen, H. Stachelscheid, and U. Kornak. (2021). Efficient generation of osteoclasts from human induced pluripotent stem cells and functional investigations of lethal CLCN7-related osteopetrosis. J Bone Miner Res 36: 1621-1635.
Rutledge, E., J. Denton, and K. Strange. (2002). Cell cycle- and swelling-induced activation of a Caenorhabditis elegans ClC channel is mediated by CeGLC-7alpha/beta phosphatases. J. Cell Biol. 158: 435-444.
Rutledge, E., L. Bianchi, M. Christensen, C. Boehmer, R. Morrison, A. Broslat, A.M. Beld, A.L. George, D. Greenstein, and K. Strange. (2001). CLH-3, a ClC-2 anion channel ortholog activated during meiotic maturation in C. elegans oocytes. Curr. Biol. 11: 161-170.
Saier, M.H., Jr., B.H. Eng, S. Fard, J. Garg, D.A. Haggerty, W.J. Hutchinson, D.L. Jack, E.C. Lai, H.J. Liu, D.P. Nusinew, A.M. Omar, S.S. Pao, I.T. Paulsen, J.A. Quan, M. Sliwinski, T.-T. Tseng, S. Wachi, and G.B. Young. (1999). Phylogenetic characterization of novel transport protein families revealed by genome analyses. Biochem. Biophys. Acta 1422: 1-56.
Sakhi, I.B., E. De Combiens, N. Frachon, F. Durussel, G. Brideau, I. Nemazanyy, P. Frère, F. Thévenod, W.K. Lee, Q. Zeng, C. Klein, S. Lourdel, and Y. Bignon. (2024). A novel transgenic mouse model highlights molecular disruptions involved in the pathogenesis of Dent disease 1. Gene 928: 148766.
Salas-Casas, A., A. Ponce-Balderas, R.M. García-Pérez, P. Cortés-Reynosa, G. Gamba, E. Orozco, and M.A. Rodríguez. (2006). Identification and functional characterization of EhClC-A, an Entamoeba histolytica ClC chloride channel located at plasma membrane. Mol. Microbiol. 59: 1249-61.
Sánchez-Rodríguez, J.E., J.A. De Santiago-Castillo, J.A. Contreras-Vite, P.G. Nieto-Delgado, A. Castro-Chong, and J. Arreola. (2012). Sequential interaction of chloride and proton ions with the fast gate steer the voltage-dependent gating in ClC-2 chloride channels. J. Physiol. 590: 4239-4253.
Scheel, O., A.A. Zdebik, S. Lourdel, and T.J. Jentsch. (2005). Voltage-dependent electrogenic chloride/proton exchange by endosomal CLC proteins. Nature 436: 424-427.
Schönfeld, P., I. Sayeed, R. Bohnensack, and D. Siemen. (2004). Fatty acids induce chloride permeation in rat liver mitochondria by activation of the inner membrane anion channel (IMAC). J. Bioenerg. Biomembr. 36: 241-248.
Shimada K., X. Li, G. Xu, D.E. Nowak, L.A. Showalter, S.A. Weinman. (2000). Expression and canalicular localization of two isoforms of the ClC-3 chloride channel from rat hepatocytes. Am. J. Physiol. Gastrointest Liver Physiol.279:G268-76.
Stechman, M.J., N.Y. Loh, and R.V. Thakker. (2007). Genetics of hypercalciuric nephrolithiasis: renal stone disease. Ann. N.Y. Acad. Sci. 1116: 461-484.
Steinmeyer, K., C. Ortland, and T.J. Jentsch. (1991). Primary structure and functional expression of a developmentally regulated skeletal muscle chloride channel. Nature 354: 301-304.
Suetterlin, K., E. Matthews, R. Sud, S. McCall, D. Fialho, J. Burge, D. Jayaseelan, A. Haworth, M.G. Sweeney, D.M. Kullmann, S. Schorge, M.G. Hanna, and R. Männikkö. (2022). Translating genetic and functional data into clinical practice: a series of 223 families with myotonia. Brain 145: 607-620.
Thiemann A., S. Grunder, M. Pusch, T.J. Jentsch. (1992). A chloride channel widely expressed in epithelial and non-epithelial cells. Nature. 356:57-60.
Thompson CH., Olivetti PR., Fuller MD., Freeman CS., McMaster D., French RJ., Pohl J., Kubanek J. and McCarty NA. (2009). Isolation and characterization of a high affinity peptide inhibitor of ClC-2 chloride channels. J Biol Chem. 284(38):26051-62.
Tsirigos, K.D., S. Govindarajan, C. Bassot, &.#.1.9.7.;. Västermark, J. Lamb, N. Shu, and A. Elofsson. (2017). Topology of membrane proteins-predictions, limitations and variations. Curr. Opin. Struct. Biol. 50: 9-17. [Epub: Ahead of Print]
Uchida, S., S. Sasaki, T. Furukawa, M. Hiraoka, T. Imai, Y. Hirata, and F. Marumo. (1993). Molecular cloning of a chloride channel that is regulated by dehydration and expressed predominantly in kidney medulla. J. Biol. Chem. 268: 3821-3824.
Wang, C., Y. Chen, B. Zheng, M. Zhu, J. Fan, J. Wang, Z. Jia, S. Huang, and A. Zhang. (2018). Novel compound heterozygous CLCNKB gene mutations (c.1755A>G/c.848_850delTCT) cause classic Bartter syndrome. Am. J. Physiol. Renal Physiol 315: F844-F851.
Wang, C.H., A.W. Duster, B.O. Aydintug, M.G. Zarecki, and H. Lin. (2018). Chloride Ion Transport by theCLC Cl/HAntiporter: A Combined Quantum-Mechanical and Molecular-Mechanical Study. Front Chem 6: 62.
Wang, Z., J.M.J. Swanson, and G.A. Voth. (2018). Modulating the Chemical Transport Properties of a Transmembrane Antiporter via Alternative Anion Flux. J. Am. Chem. Soc. [Epub: Ahead of Print]
Weinreich, F. and T.J. Jentsch. (2001). Pores formed by single subunits in mixed dimers of different CLC chloride channels. J. Biol. Chem. 276: 2347-2353.
Wojciechowski D., Fischer M. and Fahlke C. (2015). Tryptophan Scanning Mutagenesis Identifies the Molecular Determinants of Distinct Barttin Functions. J Biol Chem. 290(30):18732-43.
Wu, J.Z., M. Zeziulia, W. Kwon, T.J. Jentsch, S. Grinstein, and S.A. Freeman. (2023). ClC-7 drives intraphagosomal chloride accumulation to support hydrolase activity and phagosome resolution. J. Cell Biol. 222:.
Xing, A., Y. Ma, Z. Wu, S. Nong, J. Zhu, H. Sun, J. Tao, B. Wen, X. Zhu, W. Fang, X. Li, and Y. Wang. (2020). Genome-wide identification and expression analysis of the CLC superfamily genes in tea plants (Camellia sinensis). Funct Integr Genomics. [Epub: Ahead of Print]
Xu, P., Z. Chen, J. Ma, Y. Shan, Y. Wang, B. Xie, D. Zheng, F. Guo, X. Song, G. Gao, K. Ye, Y. Liu, G. Pan, B. Jiang, F. Peng, and X. Zhong. (2023). Biallelic CLCN2 mutations cause retinal degeneration by impairing retinal pigment epithelium phagocytosis and chloride channel function. Hum Genet 142: 577-593.
Yang, L., Y. Jin, W. Huang, Q. Sun, F. Liu, and X. Huang. (2018). Full-length transcriptome sequences of ephemeral plant Arabidopsis pumila provides insight into gene expression dynamics during continuous salt stress. BMC Genomics 19: 717.
Yang, Z., X. Zhang, S. Ye, J. Zheng, X. Huang, F. Yu, Z. Chen, S. Cai, and P. Zhang. (2023). Molecular mechanism underlying regulation of Arabidopsis CLCa transporter by nucleotides and phospholipids. Nat Commun 14: 4879.
Yarotskyy, V., A.R.S. Lark, S.R. Nass, Y.K. Hahn, M.G. Marone, A.R. McQuiston, P.E. Knapp, and K.F. Hauser. (2022). Chloride channels with ClC-1-like properties differentially regulate the excitability of dopamine receptor D1- and D2-expressing striatal medium spiny neurons. Am. J. Physiol. Cell Physiol. 322: C395-C409.
Yu, Y., M.F. Tsai, W.P. Yu, and T.Y. Chen. (2015). Modulation of the slow/common gating of CLC channels by intracellular cadmium. J Gen Physiol 146: 495-508.
Zdebik, A.A., G. Zifarelli, E.Y. Bergsdorf, P. Soliani, O. Scheel, T.J. Jentsch, and M. Pusch. (2008). Determinants of anion-proton coupling in mammalian endosomal CLC proteins. J. Biol. Chem. 283: 4219-4227.
Zhu, X. and P.R. Williamson. (2003). A CLC-type chloride channel gene is required for laccase activity and virulence in Cryptococcus neoformans. Mol. Microbiol. 50: 1271-1281.
Zifarelli G. and Pusch M. (2010). CLC transport proteins in plants. FEBS Lett. 584(10):2122-7.
Zifarelli, G. and M. Pusch. (2009). Conversion of the 2 Cl-/1 H+ antiporter ClC-5 in a NO3(-)/H+ antiporter by a single point mutation. EMBO. J. 28: 175-182.
Zifarelli, G. and M. Pusch. (2010). The role of protons in fast and slow gating of the Torpedo chloride channel ClC-0. Eur Biophys. J. 39: 869-875.
Zifarelli, G., and M. Pusch. (2008). The muscle chloride channel Cl- C-1 is not directly regulated by intracellular ATP. J. Gen. Physiol. 131: 109-116.